Organism: Homo sapiens
Source: miRTarBase
Content: experimentally tested microRNA to target interactions; genes are those of the organism named

Weak evidence from HITS-CLIP, PMID 19536157 (2):
RPL37 MYO10

Weak evidence from HITS-CLIP, PMID 23313552 (7):
ACBD5, BECN1, COL4A1, FOLR1, NEGR1, SOD2, YAP1

Weak evidence from HITS-CLIP, PMID 23824327 (11):
HOMER1, UGT3A1, FAM89A, SRSF7, GINS4, TNFRSF13C, FCF1, PLCL1, ZNF652, FBXL16, BRI3BP

Weak evidence from PAR-CLIP, HITS-CLIP, PMID 21572407 (1):
UBR3

Weak evidence from PAR-CLIP, PMID 20371350 (13):
- AAK1 (AP2 associated kinase 1)
- E2F3 (E2F transcription factor 3)
- FAM241A (family with sequence similarity 241 member A)
- FCHSD2 (FCH and double SH3 domains 2)
- QSER1 (glutamine and serine rich 1)
- RAB32 (RAB32, member RAS oncogene family)
- TMEM254 (transmembrane protein 254)
- TXNRD1 (thioredoxin reductase 1)
- VIM (vimentin)
- WNK1 (WNK lysine deficient protein kinase 1)
- YTHDF1 (YTH N6-methyladenosine RNA binding protein F1)
- ZCCHC14 (zinc finger CCHC-type containing 14)
- ZNF28 (zinc finger protein 28)

Weak evidence from PAR-CLIP, PMID 21572407 (14):
- ZNF608 (zinc finger protein 608)
- YTHDC1 (YTH N6-methyladenosine RNA binding protein C1)
- NR6A1 (nuclear receptor subfamily 6 group A member 1)
- CSNK1A1 (casein kinase 1 alpha 1)
- ATG2B (autophagy related 2B)
- PRICKLE2 (prickle planar cell polarity protein 2)
- PVR (PVR cell adhesion molecule)
- TPRG1L (tumor protein p63 regulated 1 like)
- ELAVL2 (ELAV like RNA binding protein 2)
- PDZD8 (PDZ domain containing 8)
- RRS1 (regulator of ribosome synthesis 1)
- NDUFB5 (NADH:ubiquinone oxidoreductase subunit B5)
- EPC2 (enhancer of polycomb 2)
- DDX3X (DEAD-box helicase 3 X-linked)

Weak evidence from PAR-CLIP, PMID 22012620 (12):
- AGPAT5 (1-acylglycerol-3-phosphate O-acyltransferase 5)
- ALAD (aminolevulinate dehydratase)
- DDX6 (DEAD-box helicase 6)
- FKBP5 (FKBP prolyl isomerase 5)
- FSIP2 (fibrous sheath interacting protein 2)
- GJB7 (gap junction protein beta 7)
- LRIG3 (leucine rich repeats and immunoglobulin like domains 3)
- PHOX2B (paired like homeobox 2B)
- RBFOX2 (RNA binding fox-1 homolog 2)
- SOWAHC (sosondowah ankyrin repeat domain family member C)
- SYT4 (synaptotagmin 4)
- XIAP (X-linked inhibitor of apoptosis)

Weak evidence from PAR-CLIP, PMID 22100165 (1):
- CCNT2 (cyclin T2)

Weak evidence from PAR-CLIP, PMID 23446348 (4):
HSP90B1, YAF2, ZNG1A, ZNG1E

Weak evidence from PAR-CLIP, PMID 23592263 (12):
TMEM37 IL6ST ZNF609 DAB2 PDIA6 OTUD4 TNRC6A TET3 PPP2R5E PTEN VMP1 MDM2

Weak evidence from PAR-CLIP, PMID 24398324 (5):
DGS2, INTU, MFSD8, PLEKHA1, SFT2D2

Weak evidence from PAR-CLIP, PMID 26701625 (3):
HSPA8, CREBRF, RSPO1

Weak evidence from PAR-CLIP, PMID 27292025 (3):
ADAR, SPINT2, ZNF669

microRNA: hsa-miR-4272
